Detected regulatory influences on the canonical Wnt pathway
Comparative Microarray Analysis of Proliferating and Differentiating Murine ENS Progenitor Cells. Peter Helmut Neckel, et al. Stem Cells Int. 2016;2016:9695827. PMC4677255, F2

Detected regulatory influences on the canonical Wnt pathway. Scheme of the canonical Wnt pathway. Pointy arrowheads indicate an activating, blunt arrowheads, an inhibitory influence. The fold-change in expression of genes is written under the respective gene acronyms and colours indicate a general upregulation (red) or downregulation (green). For detailed explanation of the signalling cascade and regulated genes, see text.

Candidate Homo sapiens genes, from OCR of the figure and alias matching: NOTUM, DKK2, FRZB, LRP4, LRP6, LRP5, NEDD4L, DAAM2, NKD1, PRICKLE1, APC, SMURF1, PSRC1, LRRK2, AXIN2, CTNNB1, APOE, TRAF4, JADE1, TNIK, NARF, TLE3, TCF19, TCF7L1, LEF1, TRIB2, EDIL3
Candidate Mus musculus genes, from OCR of the figure and alias matching: Notum, Wnt7a, Wnt5a, Dkk2, Frzb, Lrp4, Fzd7, Lrp6, Lrp5, Nedd4l, Daam2, Nkd1, Prickle1, Apc, Smurf1, Psrc1, Lrrk2, Axin2, Ctnnb1, Apoe, Traf4, Jade1, Tnik, Narf, Tle3, Tcf19, Tcf7l1, Lef1, Trib2, Edil3
